dimethylsulfide dehydrogenase subunit gamma
KEGG ortholog K16966
Symbol: ddhC

## Reactions catalysed
- Dimethyl sulfide + 2 Ferricytochrome c2 + H2O <=> Dimethyl sulfoxide + 2 Ferrocytochrome c2 + 2 H+ (R09500)

## Pathways
- Sulfur metabolism (map00920)
- Metabolic pathways (map01100)
- Microbial metabolism in diverse environments (map01120)
